Pentose phosphate pathway in Oceanobacillus iheyensis (strain DSM 14371 / CIP 107618 / JCM 11309 / KCTC 3954 / HTE831)

Class: Carbohydrate degradation

Sub-pathway: D-ribose 5-phosphate from D-ribulose 5-phosphate (non-oxidative stage)
Step 1 of 1: Ribose-5-phosphate isomerase A 1, gene rpiA1 (OB2609), UniProt Q8EN78, EC 5.3.1.6
  aldehydo-D-ribose 5-phosphate = D-ribulose 5-phosphate [RHEA:14657]
  Function: Catalyzes the reversible conversion of ribose-5-phosphate to ribulose 5-phosphate.
  Evidence for the pathway: by sequence model
Step 1 of 1: Ribose-5-phosphate isomerase A 2, gene rpiA2 (OB2699), UniProt Q8EMZ1, EC 5.3.1.6
  aldehydo-D-ribose 5-phosphate = D-ribulose 5-phosphate [RHEA:14657]
  Evidence for the pathway: by sequence model

Sub-pathway: D-glyceraldehyde 3-phosphate and beta-D-fructose 6-phosphate from D-ribose 5-phosphate and D-xylulose 5-phosphate (non-oxidative stage)
Step 2 of 3: Transaldolase, gene tal (OB3004), UniProt Q8CX76, EC 2.2.1.2
  D-sedoheptulose 7-phosphate + D-glyceraldehyde 3-phosphate = D-erythrose 4-phosphate + beta-D-fructose 6-phosphate [RHEA:17053]
  Location: Cytoplasm
  Function: Transaldolase involved in the non-oxidative phase in the pentose phosphate pathway. Catalyzes the reversible conversion of sedoheptulose-7-phosphate and D-glyceraldehyde 3-phosphate into erythrose-4-phosphate and beta-D-fructose 6-phosphate. Transaldolase is important for the balance of metabolites in the pentose-phosphate pathway.
  Evidence for the pathway: by sequence model
